(+)-S-14297
Type: synthetic organic

Targets:
1. D2 receptor [DRD2] (antagonist; pKi 5.5; human; PMID 7473180)
2. D3 receptor [DRD3] (antagonist, selective; pKi 6.9-7.9; human; PMID 7473180, 7988633)